The molecular architecture of plaque-associated axonal spheroids
Subcellular proteomics and iPSC modeling uncover reversible mechanisms of axonal pathology in Alzheimer’s disease. Yifei Cai, et al. Nat Aging. 2025 Mar 10;5(3). PMC11922768, F8

Proximity labeling proteomics reveals proteins associated with various subcellular organelles, the ubiquitin–proteosome system and cytoskeleton. These proteins and their signaling pathways are linked to biological functions, including protein turnover and vesicle fusion (green box); cytoskeletal dynamics (yellow box); lipid localization and transport (red box); and others (gray box). Highlighted here are selected newly identified and validated proteins, alongside those previously known to be enriched in PAASs, such as lysosomal proteins LAMP1 (ref. 4), cathepsin B and D14, RAGC14 and PLD3 (refs. 47,48); autophagosome protein ATG9A112; endoplasmic reticulum proteins RTN3 (ref. 112) and RTN1 (ref. 113); cytoskeletal neurofilament protein114; microtubule protein TUBB3 (ref. 20); synaptic proteins synaptophysin5 and VAMP2 (ref. 14); as well as APP31, Tau (MAPT)26 and ubiquitin71,112 (Supplementary Table 2)

Candidate Homo sapiens genes, from OCR of the figure and alias matching: SYT11, VAMP2, SYNGR1, AP2A1, SYP, SYT1, LAMP1, GAA, CTSA, RRAGA, LAMP2, CTSD, RRAGC, SNAP25, CLU, ATP6V0A1, VPS41, VPS16, NSF, NAPA, VPS35, ATG9A, CLTC, ATG7, RTN3, RTN1, CANX, TUBB, TUBA1A, UBB, PSMD2, UBA1, PSMD1, PRKAR2B, APP, KIF21A, DYNC1H1, USP7, CAPN2, ENO1, DNAJA1, GANAB, HSPA1A, PSMC3, ARCN1, MAPT, NCSTN, MTOR, ARHGEF7, SLC8A2, RYR2, APOE, GRIA4, HDLBP, RHEB, ACTN1, GRIA2, C3, PIK3R4, CAMK2A, HEXB, LAMTOR1, ARPC3, PPP3CA, AKT1, NCKAP1, ATP2B3, ATP8A1, MYH10, ATP2B2, ATP8A2, SPTBN1, ATP2B1, ITPR1, NTRK2, CALM1, G3BP2, GABRB3
